L-ascorbate biosynthesis via UDP-alpha-D-glucuronate pathway in Sus scrofa (Pig)

Class: Cofactor biosynthesis

Sub-pathway: L-ascorbate from UDP-alpha-D-glucuronate
Step 3 of 4: Regucalcin, gene RGN, UniProt Q06AA3, EC 3.1.1.17
  D-glucono-1,5-lactone + H2O = D-gluconate + H(+) [RHEA:10440]
  Cofactors: Zn(2+), Mn(2+), Ca(2+), Mg(2+)
  Location: Cytoplasm
Step 4 of 4: L-gulonolactone oxidase, gene GULO, UniProt Q8HXW0, EC 1.1.3.8
  L-gulono-1,4-lactone + O2 = L-ascorbate + H2O2 + H(+) [RHEA:32363]
  Cofactors: FAD
  Location: Microsome membrane; Single-pass membrane protein. Endoplasmic reticulum membrane; Single-pass membrane protein
